One subsystem of rhto, a genome-scale metabolic model of Rhodotorula toruloides: 23 reactions and 26 genes.

1. 4-aminobutyrate transaminase, EC 2.6.1.19
   2-oxoglutarate + gamma-aminobutyrate -> L-glutamate + succinic semialdehyde  (cytoplasm)
   Genes: RHTO_00202
   Note: Included by getModelFromHomology

2. acetyl-CoA synthetase, EC 6.2.1.1
   acetate + ATP + coenzyme A -> acetyl-CoA + AMP + diphosphate  (cytoplasm)
   Genes: RHTO_08027
   Note: Included by getModelFromHomology

3. acetyl-CoA C-acetyltransferase, EC 2.3.1.9
   2 acetyl-CoA -> acetoacetyl-CoA + coenzyme A  (cytoplasm)
   Genes: RHTO_00476 or RHTO_02048 or RHTO_02848 or RHTO_07118
   Note: Included by getModelFromHomology

4. acetyl-CoA carboxylase, reaction, EC 6.3.4.14
   acetyl-CoA + ATP + bicarbonate -> ADP + H+ + malonyl-CoA + phosphate  (cytoplasm)
   Genes: RHTO_02161 and RHTO_02004
   Note: Identified from homology to Yarrowia lipolytica

5. acetyl-CoA synthetase, EC 6.2.1.1
   acetate + ATP + coenzyme A -> acetyl-CoA + AMP + diphosphate  (mitochondrion)
   Genes: RHTO_08027
   Note: Included by getModelFromHomology

6. acetyl-CoA C-acetyltransferase, EC 2.3.1.9
   2 acetyl-CoA -> acetoacetyl-CoA + coenzyme A  (mitochondrion)
   Genes: RHTO_00476 or RHTO_02048 or RHTO_02848 or RHTO_07118
   Note: Included by getModelFromHomology

7. acetyl-Coa carboxylase, EC 6.3.4.14, 6.4.1.2
   acetyl-CoA + ATP + bicarbonate -> ADP + H+ + malonyl-CoA + phosphate  (mitochondrion)
   Genes: RHTO_02004
   Note: Included by getModelFromHomology

8. acetyl-CoA synthetase nuclear, EC 6.2.1.1
   acetate + ATP + coenzyme A -> acetyl-CoA + AMP + diphosphate  (nucleus)
   Genes: RHTO_08027
   Note: Included by getModelFromHomology

9. aconitase, EC 4.2.1.79
   2-methylcitrate <-> (2S,3R)-3-hydroxybutane-1,2,3-tricarboxylic acid  (mitochondrion)
   Genes: RHTO_05042
   Note: Included by getModelFromHomology

10. glycine cleavage system, EC 1.4.4.2, 1.8.1.4, 2.1.2.10
   L-glycine + NAD + THF -> 5,10-methylenetetrahydrofolate + ammonium + carbon dioxide + NADH  (mitochondrion)
   Genes: RHTO_02808 and RHTO_01709 and RHTO_07893 and RHTO_06925
   Note: Included by getModelFromHomology

11. itaconate-CoA ligase (ADP-forming), EC 6.2.1.5
   ATP + coenzyme A + itaconate <-> ADP + itaconyl-CoA + phosphate  (mitochondrion)
   Genes: RHTO_05264 and RHTO_01205
   Note: Included by getModelFromHomology

12. L-lactaldehyde:NADP+ 1-oxidoreductase, EC 1.1.1.-, 1.1.1.21, 1.1.1.265, 1.1.1.283
   H+ + methylglyoxal + NADPH -> (S)-lactaldehyde + NADP(+)  (cytoplasm)
   Genes: RHTO_00641 or RHTO_03406 or RHTO_03963
   Note: Included by getModelFromHomology

13. pyruvate dehydrogenase, EC 1.2.4.1, 1.8.1.4, 2.3.1.12
   coenzyme A + NAD + pyruvate -> acetyl-CoA + carbon dioxide + NADH  (mitochondrion)
   Genes: (RHTO_07250 and RHTO_01852 and RHTO_07893 and RHTO_01754 and RHTO_03543) or RHTO_03059
   Note: Included by getModelFromHomology

14. tetrahydrofolate aminomethyltransferase, EC 1.4.4.2, 1.8.1.4, 2.1.2.10
   5,10-methenyl-THF + H2O -> 5-formyltetrahydrofolic acid + H+  (mitochondrion)
   Genes: RHTO_02808 and RHTO_01709 and RHTO_07893 and RHTO_06925
   Note: Included by getModelFromHomology

15. glycine-cleavage complex (lipoamide), EC 1.4.4.2, 1.8.1.4, 2.1.2.10
   H+ + L-glycine + lipoamide -> carbon dioxide + S(8)-aminomethyldihydrolipoamide  (mitochondrion)
   Genes: RHTO_02808 and RHTO_01709 and RHTO_07893 and RHTO_06925
   Note: Included by getModelFromHomology

16. glycine-cleavage system (lipoamide), EC 1.4.4.2, 1.8.1.4, 2.1.2.10
   S(8)-aminomethyldihydrolipoamide + THF -> 5,10-methylenetetrahydrofolate + ammonium + dihydrolipoamide  (mitochondrion)
   Genes: RHTO_02808 and RHTO_01709 and RHTO_07893 and RHTO_06925
   Note: Included by getModelFromHomology

17. glycine-cleavage complex (lipoamide), EC 1.2.4.2, 1.4.4.2, 1.8.1.4, 2.1.2.10, 2.3.1.61
   dihydrolipoamide + NAD -> H+ + lipoamide + NADH  (mitochondrion)
   Genes: (RHTO_02312 and RHTO_07893 and RHTO_04225) or (RHTO_02312 and RHTO_07893 and RHTO_07860) or (RHTO_02808 and RHTO_01709 and RHTO_07893 and RHTO_06925) or RHTO_07860
   Note: Included by getModelFromHomology

18. oxoglutarate dehydrogenase (lipoamide), EC 1.2.4.2, 1.8.1.4, 2.3.1.61
   2-oxoglutarate + H+ + lipoamide -> carbon dioxide + S(8)-succinyldihydrolipoamide  (mitochondrion)
   Genes: (RHTO_02312 and RHTO_07893 and RHTO_04225) or (RHTO_02312 and RHTO_07893 and RHTO_07860) or RHTO_07860
   Note: Included by getModelFromHomology

19. oxoglutarate dehydrogenase (dihydrolipoamide S-succinyltransferase), EC 1.2.4.2, 1.8.1.4, 2.3.1.61
   coenzyme A + S(8)-succinyldihydrolipoamide -> dihydrolipoamide + succinyl-CoA  (mitochondrion)
   Genes: (RHTO_02312 and RHTO_07893 and RHTO_04225) or (RHTO_02312 and RHTO_07893 and RHTO_07860) or RHTO_07860
   Note: Included by getModelFromHomology

20. succinate-CoA ligase (ADP-forming), EC 6.2.1.5
   ADP + phosphate + succinyl-CoA -> ATP + coenzyme A + succinate  (mitochondrion)
   Genes: RHTO_05264 and RHTO_01205
   Note: Included by getModelFromHomology

21. glycine-cleavage complex (lipoylprotein), EC 1.4.4.2, 1.8.1.4, 2.1.2.10
   H+ + L-glycine + lipoylprotein -> carbon dioxide + S(8)-aminomethyldihydrolipoylprotein  (mitochondrion)
   Genes: RHTO_02808 and RHTO_01709 and RHTO_07893 and RHTO_06925
   Note: Included by getModelFromHomology

22. glycine-cleavage complex (lipoylprotein), EC 1.4.4.2, 1.8.1.4, 2.1.2.10
   S(8)-aminomethyldihydrolipoylprotein + THF -> 5,10-methylenetetrahydrofolate + ammonium + dihydrolipoylprotein  (mitochondrion)
   Genes: RHTO_02808 and RHTO_01709 and RHTO_07893 and RHTO_06925
   Note: Included by getModelFromHomology

23. glycine-cleavage complex (lipoylprotein), EC 1.4.4.2, 1.8.1.4, 2.1.2.10
   dihydrolipoylprotein + NAD -> H+ + lipoylprotein + NADH  (mitochondrion)
   Genes: RHTO_02808 and RHTO_01709 and RHTO_07893 and RHTO_06925
   Note: Included by getModelFromHomology

Subsystem: Propanoate metabolism